Relations of Homo sapiens choloyl-CoA(4-) in Recon X, through Pathway Commons
Pathway Commons derived these pairs by rule from the database's reactions. Any PMIDs belong to those reactions, and may not test the pair.

choloyl-CoA(4-) is produced from 3alpha,7alpha,12alpha-trihydroxy-24-oxo-5beta-cholestan-26-oyl-CoA(4-); cholate [PMID 438652, 10749848, 10817395, 10884298, 10944470, 11454857 and 2 more]; coenzyme A(4-) [PMID 438652, 1703300, 3741411, 6884990, 10706581, 10749848 and 9 more]; glycocholate [PMID 3741411, 6884990, 10884298, 12239217, 12543708, 15026425]; taurocholate [PMID 3741411, 6884990, 10884298, 12239217, 12543708, 15026425].
choloyl-CoA(4-) is used to produce ATP(4-) [PMID 438652, 10749848, 10884298]; cholate [PMID 438652, 10092594, 10749848, 10817395, 10884298, 10944470 and 3 more]; coenzyme A(4-) [PMID 438652, 2037576, 3741411, 6884990, 8034703, 10092594 and 12 more]; glycocholate [PMID 2037576, 3741411, 6884990, 8034703, 10884298, 11980911 and 5 more]; taurocholate [PMID 2037576, 3741411, 6884990, 8034703, 10884298, 11980911 and 5 more].
choloyl-CoA(4-) reacts with Diphosphate [PMID 438652, 10749848, 10884298]; adenosine 5'-monophosphate [PMID 438652, 10749848, 10884298]; glycine [PMID 3741411, 6884990, 10884298, 12239217, 12543708, 15026425]; taurine [PMID 3741411, 6884990, 10884298, 12239217, 12543708, 15026425].